EC 3.4.11.16: Xaa-Trp aminopeptidase

Other names: aminopeptidase W; aminopeptidase X-Trp; X-Trp aminopeptidase
Class: Hydrolases (EC 3.-.-.-) > Acting on peptide bonds (peptidases) (EC 3.4.-.-) > Aminopeptidases (EC 3.4.11.-)
Reaction catalysed:
- Release of a variety of N-terminal residues (especially glutamate and leucine) from peptides, provided tryptophan (or at least phenylalanine or tyrosine) is the penultimate residue. Also acts on Glu-|-Trp, Leu-|-Trp and a number of other dipeptides
